Ortholog: 3-amino-4-hydroxybenzoic acid synthase
KEGG ortholog K17835
Symbol: griH
EC: 4.1.99.20

[Reactions catalysed]
- 2-Amino-4,5-dihydroxy-6-oxo-7-(phosphooxy)heptanoate <=> 3-Amino-4-hydroxybenzoate + Orthophosphate + 2 H2O (R10469)

[Pathways]
- Biosynthesis of various other secondary metabolites (map00997)
- Metabolic pathways (map01100)
- Biosynthesis of secondary metabolites (map01110)

[Modules]
- Grixazone biosynthesis, aspartate 4-semialdehyde => grixazone B (M00905)

[Functional classification]
- Enzymes > 4. Lyases > 4.1  Carbon-carbon lyases > 4.1.99  Other carbon-carbon lyases > 4.1.99.20  3-amino-4-hydroxybenzoate synthase

[Cross-references]
- COG: COG1465

[References]
- Suzuki H et al. Novel benzene ring biosynthesis from C(3) and C(4) primary metabolites by two enzymes. J Biol Chem 281:36944-51 (2006) doi:10.1074/jbc.M608103200
